Curated chemical-gene interactions, Comparative Toxicogenomics Database
Organism: Homo sapiens

The compound results in decreased activity of protein:
- ABCB1 (PMID 29187454)

Interactions in context:
- [the compound co-treated with Vincristine] results in increased expression of CDKN1A protein (PMID 29187454)
- [the compound co-treated with Vincristine] results in increased expression of and results in increased phosphorylation of RB1 protein modified form (PMID 29187454)

Effects on cell and tissue processes:
- [[the compound co-treated with Vincristine] results in decreased mitotic G2 phase] which results in increased positive regulation of apoptotic process, in Cell Line, Tumor (PMID 29187454)

Compound: XL019 compound (MeSH C587876)
